Organism: Treponema denticola (strain ATCC 35405 / DSM 14222 / CIP 103919 / JCM 8153 / KCTC 15104)

Sub-pathway: CoA from (R)-pantothenate
Step 4 of 5: Phosphopantetheine adenylyltransferase, gene coaD (TDE_1375), UniProt Q73MY1, EC 2.7.7.3
  (R)-4'-phosphopantetheine + ATP + H(+) = 3'-dephospho-CoA + diphosphate [RHEA:19801]
  Cofactors: Mg(2+)
  Location: Cytoplasm
  Evidence for the pathway: by sequence model
Step 5 of 5: Dephospho-CoA kinase, gene coaE (TDE_1638), UniProt Q73M71, EC 2.7.1.24
  3'-dephospho-CoA + ATP = ADP + CoA + H(+) [RHEA:18245]
  Location: Cytoplasm
  Function: Catalyzes the phosphorylation of the 3'-hydroxyl group of dephosphocoenzyme A to form coenzyme A.
  Evidence for the pathway: by sequence model

Pathway: coenzyme A biosynthesis (cofactor biosynthesis) in Treponema denticola (strain ATCC 35405 / DSM 14222 / CIP 103919 / JCM 8153 / KCTC 15104).
